MNXR161335: Phospholipid: diacylglycerol acyltransferase (16:1(9Z)/20:5(5Z,8Z,11Z,14Z,17Z)/18:1(9Z))

Reaction: 1,2-Diacyl-sn-glycerol(16:1(9Z)/20:5(5Z,8Z,11Z,14Z,17Z)) + Phosphatidylethanolamine(18:1(9Z)/18:1(9Z)) = Triacylglycerol (16:1(9Z)/20:5(5Z,8Z,11Z,14Z,17Z)/18:1(9Z)) + 1-Oleoylglycerophosphoethanolamine (Delta 9)
Not balanced or not checked.
Compounds:
- 1,2-Diacyl-sn-glycerol(16:1(9Z)/20:5(5Z,8Z,11Z,14Z,17Z)) (MNXM1091529; biggM:12dgr1619Z205n3)
- Phosphatidylethanolamine(18:1(9Z)/18:1(9Z)) (MNXM1093885; biggM:pe181_9)
- Triacylglycerol (16:1(9Z)/20:5(5Z,8Z,11Z,14Z,17Z)/18:1(9Z)) (MNXM1094206; biggM:tag1619Z205n31819Z)
- 1-Oleoylglycerophosphoethanolamine (Delta 9) (MNXM9584; biggM:peole_hs), C23H46NO7P, charge 0, SMILES CCCCCCCC/C=C/CCCCCCCC(=O)OCC(O)COP(=O)(O)OCCN

The same reaction in each source database:
- BiGG PLDAGAT_HDE_EPA_OLE_PE_13_c (Phospholipid: diacylglycerol acyltransferase (16:1(9Z)/20:5(5Z,8Z,11Z,14Z,17Z)/18:1(9Z))): 1-Acyl-sn-glycero-3-phosphoethanolamine (n-C18:1) + Triacylglycerol (16:1(9Z)/20:5(5Z,8Z,11Z,14Z,17Z)/18:1(9Z)) = 1,2-Diacyl-sn-glycerol(16:1(9Z)/20:5(5Z,8Z,11Z,14Z,17Z)) + Phosphatidylethanolamine(18:1(9Z)/18:1(9Z))
